SF3A1
Organism: Homo sapiens

Complexes listed under this subunit:
SF3A1 x2 [PDB; PDB:8id2]
SF3A3, SF3A1 [PDB, hu.MAP2; PDB:2dt7]
U2-type spliceosomal complex: SF3A1, PRPF31 [Compleat; PMID 17412961, 10882114]